Pathway figure: Simplified schematic depiction of the canonical hedgehog (HH) signal transduction pathway within the primary cilium
Paper: From inflammation to gastric cancer – the importance of Hedgehog/GLI signaling in Helicobacter pylori-induced chronic inflammatory and neoplastic diseases. Silja Wessler, et al. Cell Commun Signal. 2017;15:15. PMC5397778, F2
Automatic matches of the figure's words to Homo sapiens gene names (unchecked): SUFU, GLI2, GLI3, SMO, GPR161, GSK3B, HHIP, GAS1, BOC

Caption: A simplified schematic depiction of the canonical hedgehog (HH) signal transduction pathway within the primary cilium. a During the absence of the HH ligand the pathway is continuously repressed by PTCH and GPR161 located at the base of the primary cilium. In its unliganded state the HH receptor PTCH prevents SMO, the crucial GLI activator, from entering the plasma membrane of the primary cilium and thereby from executing its effector function (1). Furthermore, GPR161 increases cAMP levels, promoting the phosphorylation of the GLI transcription factors, which are sequestered in a repressive complex with SUFU and IFT proteins at the base of the primary cilium, by PKA and subsequently by GSK3β and CK1 (2). This phosphorylation leads to partial proteasomal degradation of GLI2 and GLI3 and repressor formation, predominantly GLI3R (3). Thereupon, GLI3R enters the nucleus and represses target gene transcription (4). b The binding of the HH ligand to its receptor PTCH is promoted by GAS1, BOC and CDO, whereas HHIP competes with PTCH for ligand binding (5). When HH binds to PTCH the repression of the pathway is relieved by internalization and lysosomal degradation of the receptor-ligand-complex (6). This allows SMO to enter the primary cilium (7) and to be activated by cholesterol, which triggers a conformational change (indicated by the schematic cholesterol structure in black and the asterisk (SMO*)). GPR161 whereas is removed from the plasma membrane (8). When SMO* and the SUFU-GLI complex co-localize at the tip of the primary cilium, upon the directed transport via IFT proteins along the microtubules, the GLI transcription factors are activated by SMO* and dissociate from the complex (9). The full-length activator forms of GLI2 and GLI3 enter the nucleus and drive target gene transcription (10)
